Reaction: 2-amino-4-[3-(2-amino-2-carboxylatoethyl)-6-oxocyclohexa-1,4-dien-1-yl]pentanedioate (MNXM726970) = 2-amino-4-[5-(2-amino-2-carboxylatoethyl)-2-hydroxyphenyl]pentanedioate (MNXM8051)
Mass and charge balanced.
Compounds:
- 2-amino-4-[3-(2-amino-2-carboxylatoethyl)-6-oxocyclohexa-1,4-dien-1-yl]pentanedioate (MNXM726970; metacycM:CPD-12136), C14H17N2O7, charge -1, SMILES [NH3+]C(CC1C=CC(=O)C(C(CC([NH3+])C(=O)[O-])C(=O)[O-])=C1)C(=O)[O-]
- 2-amino-4-[5-(2-amino-2-carboxylatoethyl)-2-hydroxyphenyl]pentanedioate (MNXM8051; metacycM:CPD-12135), C14H17N2O7, charge -1, SMILES [NH3+]C(CC1=CC=C(O)C(C(CC([NH3+])C(=O)[O-])C(=O)[O-])=C1)C(=O)[O-]

The same reaction in each source database:
- MetaCyc: 2-amino-4-[5-(2-amino-2-carboxylatoethyl)-2-hydroxyphenyl]pentanedioate => 2-amino-4-[3-(2-amino-2-carboxylatoethyl)-6-oxocyclohexa-1,4-dien-1-yl]pentanedioate
- ModelSEED: 2-amino-4-[5-(2-amino-2-carboxylatoethyl)-2-hydroxyphenyl]pentanedioate = H+ + 2-amino-4-[3-(2-amino-2-carboxylatoethyl)-6-oxocyclohexa-1,4-dien-1-yl]pentanedioate

Names: RXN-11178.c

Source identifiers: MetaCyc RXN-11178, ModelSEED rxn21463
MetaNetX MNXR116763
